A human gene variant entry

## Variations
  mutations; OmimVar: 600899

## Networks
  Double-strand break repair (nt06506)

## Diseases
  T-B-Severe combined immunodeficiency (H00092)

The variant described above: DNAPKc mutation
KEGG variant 5591v1, Homo sapiens
Type: Loss of function
Gene: PRKDC  DNA-dependent protein kinase catalytic subunit isoform 1

## References
  van der Burg M et al. A DNA-PKcs mutation in a radiosensitive T-B- SCID patient inhibits Artemis activation and nonhomologous end-joining. J Clin Invest 119:91-8 (2009) PMID:19075392
